# ADORA1
Organism: Homo sapiens
Protein name: Adenosine receptor A1

Receptors in cell-cell communication lists:
1. GRM1 (Metabotropic glutamate receptor 1): listed by Cellinker (via LIANA)